Reaction: NADH + H(+) + 13-oxo-(9Z,11E)-octadecadienoate = (13S)-hydroxy-(9Z,11E)-octadecadienoate + NAD(+)
Mass and charge balanced.
Compounds:
- NADH (MNXM10; chebi:57945), C21H27N7O14P2, charge -2, SMILES NC(=O)C1=CN([C@@H]2O[C@H](COP(=O)([O-])OP(=O)([O-])OC[C@H]3O[C@@H](N4C=NC5=C4N=CN=C5N)[C@H](O)[C@@H]3O)[C@@H](O)[C@H]2O)C=CC1
- H(+) (MNXM1; mnx:PROTON), H, charge 1, SMILES [H+]
- 13-oxo-(9Z,11E)-octadecadienoate (MNXM726010; chebi:90781), C18H29O3, charge -1, SMILES CCCCCC(=O)/C=C/C=C\CCCCCCCC(=O)[O-]
- (13S)-hydroxy-(9Z,11E)-octadecadienoate (MNXM730620; chebi:90850), C18H31O3, charge -1, SMILES CCCCC[C@H](O)/C=C/C=C\CCCCCCCC(=O)[O-]
- NAD(+) (MNXM8; chebi:57540), C21H26N7O14P2, charge -1, SMILES NC(=O)C1=CC=C[N+]([C@@H]2O[C@H](COP(=O)([O-])OP(=O)([O-])OC[C@H]3O[C@@H](N4C=NC5=C4N=CN=C5N)[C@H](O)[C@@H]3O)[C@@H](O)[C@H]2O)=C1

The same reaction in each source database:
- KEGG: 13(S)-HODE + NAD+ <=> 13-OxoODE + NADH + H+
- ModelSEED: NAD + 13(S)-HODE = NADH + H+ + 13-KODE

Names: 13-HODE:NAD+ oxidoreductase; R07058
EC numbers: 1.1.1.-
Source identifiers: KEGG R07058, ModelSEED rxn04864
MetaNetX MNXR152135
